# TEKT5
Organism: Homo sapiens
Identifier: Q96M29
Protein name: Tektin-5

Regulation collected from pathway and interaction resources:
- Binding partners, no direction known: TNS2 [HuRI, IntAct; PMID 25416956, 32296183]

Intercellular roles and location: intracellular